# ETV5 (ETS variant transcription factor 5)

Organism: Homo sapiens
Source: PhosphoSitePlus regulatory sites

Modified sites with a known effect (6):
- K89 sumoylation: APPPTKIkRELHSPS | domain ETS_PEA3_N | process: transcription, inhibited | PMID 15857832; 18243147
- K263 sumoylation: PPPPQGFkQEYHDPL | domain ETS_PEA3_N | process: transcription, inhibited | PMID 15857832; 18243147
- K293 sumoylation: FQSPMGIkQEPRDYC | domain ETS_PEA3_N | process: transcription, inhibited | PMID 15857832; 18243147
- K350 sumoylation: ERLEGKVkQEPTMYR | domain ETS_PEA3_N | process: transcription, inhibited | PMID 15857832; 18243147
- S367 phosphorylation: PPYQRRGsLQLWQFL | function: protein conformation | process: transcription, induced | PMID 11682477
- K468 sumoylation: DNQRPFLkAESECHL | process: transcription, inhibited | PMID 18243147

Protein type: DNA-binding; Transcription factor
UniProt: P41161
